dihydrorhizobitoxine desaturase
Rhea reaction RHEA:56684

Enzyme classification: EC 1.14.19.61, dihydrorhizobitoxine desaturase
Equation: dihydrorhizobitoxine + 2 reduced [2Fe-2S]-[ferredoxin] + O2 + 2 H(+) = rhizobitoxine + 2 oxidized [2Fe-2S]-[ferredoxin] + 2 H2O
Left side:
- dihydrorhizobitoxine: CHEBI:140642; formula C7H17N2O4, charge 1; SMILES [NH3+]C(CO)COCC[C@H]([NH3+])C(=O)[O-]
- O2 [dioxygen]: CHEBI:15379; formula O2, charge 0; SMILES O=O
- 2 x reduced [2Fe-2S]-[ferredoxin]: GENERIC:10001; reactive part [2Fe-2S](1+) (CHEBI:33738)
- 2 x H(+) [hydron]: CHEBI:15378; formula H, charge 1; SMILES [H+]
Right side:
- rhizobitoxine [rhizobitoxine(1+)]: CHEBI:140641; formula C7H15N2O4, charge 1; SMILES [NH3+]C(CO)CO/C=C/[C@H]([NH3+])C(=O)[O-]
- 2 x oxidized [2Fe-2S]-[ferredoxin]: GENERIC:10000; reactive part [2Fe-2S](2+) (CHEBI:33737)
- 2 x H2O [water]: CHEBI:15377; formula H2O, charge 0; SMILES O
Reaction SMILES (left to right): [NH3+]C(CO)COCC[C@H]([NH3+])C(=O)[O-].S1[Fe]S[Fe+]1.S1[Fe]S[Fe+]1.O=O.[H+].[H+]>>[NH3+]C(CO)CO/C=C/[C@H]([NH3+])C(=O)[O-].S1[Fe+]S[Fe+]1.S1[Fe+]S[Fe+]1.[H]O[H].[H]O[H]
Status: approved, chemically balanced.
Cross-references: MetaCyc RXN-18802; KEGG R12074

Enzymes curated in Swiss-Prot (1 proteins, 1 organisms):
- Bradyrhizobium elkanii: rtxC, Dihydrorhizobitoxine desaturase (Q93HS4; physiological direction left-to-right; curator inference; PMID:11679318, PMID:14711685)

Literature: PMID:11679318, PMID:14711685
